One subsystem of RECON1, a genome-scale metabolic model of Homo sapiens: 9 reactions and 1 gene.

reaction | equation | compartment | EC | gene rule | PMID
3'-nucleotidase (AMP), lysosome | 3 AMP + H2O => Adenosine + Phosphate | lysosome | 3.1.3.6 | ACP2 | -
5'-nucleotidase (dGMP), lysosomal | DGMP + H2O => Deoxyguanosine + Phosphate | lysosome | 3.1.3.5, 3.1.3.89 | ACP2 | -
5'-nucleotidase (GMP), lysosome | GMP + H2O => Guanosine + Phosphate | lysosome | 3.1.3.5 | ACP2 | -
5'-nucleotidase (UMP), lysosome | H2O + UMP => Phosphate + Uridine | lysosome | 3.1.3.5 | ACP2 | -
5'-nucleotidase (dCMP), lysosomal | DCMP + H2O => Deoxycytidine + Phosphate | lysosome | 3.1.3.5, 3.1.3.89 | ACP2 | -
5'-nucleotidase (CMP), lysosome | CMP + H2O => Cytidine + Phosphate | lysosome | 3.1.3.5, 3.1.3.91 | ACP2 | -
5'-nucleotidase (dTMP), lysosomal | DTMP + H2O => Phosphate + Thymidine | lysosome | 3.1.3.35, 3.1.3.89, 3.1.3.5 | ACP2 | -
5'-nucleotidase (dAMP), lysosome | DAMP + H2O => Deoxyadenosine + Phosphate | lysosome | 3.1.3.5, 3.1.3.89 | ACP2 | -
5'-nucleotidase (AMP), lysosome | AMP + H2O => Adenosine + Phosphate | lysosome | 3.1.3.5 | ACP2 | -

Subsystem: Nucleic acid degradation